Relations of Homo sapiens NPR3 in Comparative Toxicogenomics Database, through Pathway Commons
Pathway Commons computed the links between genes from records about chemicals. Many just mean that two genes share a chemical or a treatment in the cited papers.

NPR3 has its expression controlled by DDIT4-AS1 [PMID 33656867]; DLGAP1-AS2 [PMID 33656867]; NOG [PMID 27188386]; TGFB1 [PMID 30165855].
NPR3 is affected by 1-chloro-2,4-dinitrobenzene [PMID 19527780]; 17beta-estradiol [PMID 23019147, 30165855]; 2,2',4,4'-Tetrabromodiphenyl ether [PMID 19095052]; 2,3,7,8-tetrachlorodibenzodioxine [PMID 15034205, 30096437]; 4,4'-sulfonyldiphenol [PMID 25912373, 30951980]; BKM120 [PMID 36139627]; Copper [PMID 20971185]; Didecyldimethylammonium [PMID 32763356]; FR900359 [PMID 37730182]; Guanylin; S-(1,2-dichlorovinyl)-L-cysteine [PMID 35811015]; acrolein [PMID 19527780]; aflatoxin B1 [PMID 22100608]; all-trans-retinoic acid [PMID 16604517, 23830798]; arsenite(3-) [PMID 23974009]; barium(0) [PMID 11889121]; belinostat [PMID 26272509]; benzo[a]pyrene [PMID 22228805, 27901495, 35870112]; benzo[a]pyrene diol epoxide I [PMID 19150397, 20018196, 20382639]; bis(2-ethylhexyl) phthalate [PMID 31163220]; bisphenol A [PMID 25912373, 30951980, 31601247, 32622090, 34585602, 35598803]; carbamazepine [PMID 25979313]; chromium atom [PMID 21437242]; copper(II) sulfate [PMID 19549813]; cyclosporin A [PMID 20106945, 27989131].
NPR3 is affected by dioxygen [PMID 26516004]; dorsomorphin [PMID 27188386]; doxorubicin [PMID 29803840, 30031762]; ethylparaben [PMID 37690743]; folic acid [PMID 21867686]; fonofos [PMID 22847954]; fulvestrant [PMID 31601247]; geldanamycin [PMID 26705709]; lipopolysaccharide [PMID 35811015]; methyl salicylate [PMID 19527780]; methylisothiazolinone [PMID 31629900]; nickel atom [PMID 25583101]; panobinostat [PMID 26272509, 27188386]; paracetamol [PMID 26690555, 29067470, 33387578]; parathion [PMID 22847954]; phenobarbital [PMID 19159669]; phenylmercury acetate [PMID 26272509, 27188386]; potassium chromate [PMID 22714537]; progesterone [PMID 20864642]; quercetin [PMID 21632981]; silicon dioxide [PMID 25351596, 25895662]; sotorasib [PMID 36139627]; sunitinib [PMID 31533062]; terbufos [PMID 22847954]; trametinib [PMID 36139627].
NPR3 is affected by triadimefon [PMID 26705709]; trichostatin A [PMID 24935251, 26272509, 26705709, 27188386]; valproic acid [PMID 23179753, 24383497, 24896083, 26272509, 27188386, 29154799]; vorinostat [PMID 26272509, 27188386]; zoledronic acid [PMID 24714768].